CCNG1 (Homo sapiens): relations recorded in Comparative Toxicogenomics Database
This database curates links between chemicals and genes. Its gene-to-gene pairs are inferred by rule, often only because both genes are linked to the same chemical, so the cited papers may not show a direct effect.

CCNG1 has its expression controlled by TP53 [PMID 7784084, 7957050, 8954786, 17110336, 17982676].
CCNG1 is affected by (-)-citrinin [PMID 30428381]; (-)-epigallocatechin 3-gallate [PMID 18851785]; (S)-naringenin [PMID 36235125]; 17beta-estradiol [PMID 16029874, 24349563, 31614463]; 2,3,7,8-tetrachlorodibenzodioxine [PMID 16039398, 34747641]; 2-methylcholine [PMID 21179406]; 5-fluorouracil [PMID 15152939, 16557594, 16709241, 17982676, 19272435, 22525470]; Arsenic [PMID 11134558]; CGP 52608 [PMID 28238834]; Copper [PMID 30911355]; Delta(9)-tetrahydrocannabinol [PMID 18454173]; Lactic Acid [PMID 30851411]; T-2 toxin [PMID 34581912]; acrolein [PMID 32699268, 32845096]; aflatoxin B1 [PMID 27153756]; all-trans-retinoic acid [PMID 15498508, 33167477]; alpha-pinene [PMID 32699268]; antimycin A [PMID 33512557]; aristolochic acid A [PMID 33212167]; azoxystrobin [PMID 33512557]; bisphenol A [PMID 15364205, 21786754, 30903817, 36235125]; calycosin [PMID 24455688]; carbonyl cyanide p-trifluoromethoxyphenylhydrazone [PMID 16039398]; chelator [PMID 30911355]; cobalt dichloride [PMID 19320972, 24386269].
CCNG1 is affected by copper(II) sulfate [PMID 19549813]; cylindrospermopsin [PMID 23726867]; deguelin [PMID 33512557]; diazinon [PMID 22964155]; dicrotophos [PMID 28302478]; disodium selenite [PMID 16705456]; diuron [PMID 35967413]; doxorubicin [PMID 16243910, 29803840]; ethyl methanesulfonate [PMID 23649840]; hydroxyurea [PMID 16005713, 27208086]; ionomycin [PMID 15477007]; menadione [PMID 20044591]; metformin [PMID 29309887]; methotrexate [PMID 21678067]; methyl methanesulfonate [PMID 23649840]; ochratoxin A [PMID 19287073, 30428381]; ozone [PMID 16330353, 23033980, 32699268, 32845096, 35430440]; paclitaxel [PMID 29309887]; phorbol 13-acetate 12-myristate [PMID 15477007]; picoxystrobin [PMID 33512557]; potassium dichromate [PMID 18332044]; pyrimidifen [PMID 33512557]; pyrrolidine dithiocarbamate [PMID 15477007]; rotenone [PMID 33512557]; sodium arsenite [PMID 12016162, 12377979, 29361514].
CCNG1 is affected by sunitinib [PMID 31533062]; tamibarotene [PMID 15498508]; trichostatin A [PMID 28542535]; troglitazone [PMID 19631733]; valproic acid [PMID 23179753, 25979313]; volatile organic compound [PMID 32699268]; zinc pyrithione [PMID 21424779].
CCNG1 is in a complex with RORA.